Pathway: pentose phosphate pathway
Organism: Brucella abortus biovar 1 (strain 9-941)

Class: Carbohydrate degradation

Sub-pathway: D-glyceraldehyde 3-phosphate and beta-D-fructose 6-phosphate from D-ribose 5-phosphate and D-xylulose 5-phosphate (non-oxidative stage)
Step 2 of 3: Transaldolase, gene tal (BruAb1_1785), UniProt Q57B82, EC 2.2.1.2
  D-sedoheptulose 7-phosphate + D-glyceraldehyde 3-phosphate = D-erythrose 4-phosphate + beta-D-fructose 6-phosphate [RHEA:17053]
  Location: Cytoplasm
  Function: Transaldolase involved in the non-oxidative phase in the pentose phosphate pathway. Catalyzes the reversible conversion of sedoheptulose-7-phosphate and D-glyceraldehyde 3-phosphate into erythrose-4-phosphate and beta-D-fructose 6-phosphate. Transaldolase is important for the balance of metabolites in the pentose-phosphate pathway.
  Evidence for the pathway: by sequence model
